Lysine degradation in Corynebacterium striatum
Subsystem of iCstr1115FB23 (BioModels MODEL2304270002), a genome-scale metabolic model of Corynebacterium striatum. It holds 8 reactions and 10 genes.

1. Acetyl-CoA C-acetyltransferase (ACACT1r), EC 2.3.1.9
   2 Acetyl-CoA <=> Acetoacetyl-CoA + CoA  (default)
   Genes: I6I72_RS07995 or I6I72_RS02460 or I6I72_RS03815

2. 3-hydroxyacyl-CoA dehydrogenase (acetoacetyl-CoA) (HACD1), EC 1.1.1.35
   Acetoacetyl-CoA + H+ + NADH <=> (S)-3-Hydroxybutanoyl-CoA + NAD+  (default)
   Genes: I6I72_RS07985 or I6I72_RS02425

3. 3-hydroxyacyl-CoA dehydratase (3-hydroxybutanoyl-CoA) (ECOAH1), EC 4.2.1.150, 4.2.1.17, 4.2.1.55
   (S)-3-Hydroxybutanoyl-CoA <=> Crotonoyl-CoA + H2O  (default)
   Genes: I6I72_RS08000 or I6I72_RS02450

4. 3-hydroxyacyl-CoA dehydrogenase (acetoacetyl-CoA) (HACD1i), EC 1.1.1.35
   (S)-3-Hydroxybutanoyl-CoA + NAD+ => Acetoacetyl-CoA + H+ + NADH  (default)
   Genes: I6I72_RS07985 or I6I72_RS02425

5. 5-aminopentanoate:2-oxoglutarate aminotransferase (APTNAT), EC 2.6.1.48
   5-Aminopentanoate + 2-Oxoglutarate <=> L-Glutamate + 5-Oxopentanoate  (default)

6. Glutarate-semialdehyde:NAD+ oxidoreductase (OXPTNDH), EC 1.2.1.20
   H2O + NAD+ + 5-Oxopentanoate <=> Glutarate + 2 H+ + NADH  (default)
   Genes: I6I72_RS07470 or I6I72_RS03570

7. Glutaryl-CoA synthetase (GLCOAS), EC 6.2.1.6
   ATP + CoA + Glutarate => ADP + Glutaryl-CoA mitochondria + Phosphate  (default)

8. Lysine decarboxylase (LYSDC), EC 4.1.1.18
   H+ + L-Lysine => 1,5-Diaminopentane + CO2  (default)
   Genes: I6I72_RS01860

Genes: I6I72_RS07995, I6I72_RS02460, I6I72_RS03815, I6I72_RS08000, I6I72_RS02450, I6I72_RS07985, I6I72_RS02425, I6I72_RS01860, I6I72_RS07470, I6I72_RS03570